S-adenosylmethioninamine biosynthesis in Fervidobacterium nodosum (strain ATCC 35602 / DSM 5306 / Rt17-B1)

Class: Amine and polyamine biosynthesis

Sub-pathway: S-adenosylmethioninamine from S-adenosyl-L-methionine
Step 1 of 1: S-adenosylmethionine decarboxylase proenzyme, gene speH (Fnod_1327), UniProt A7HMP1, EC 4.1.1.50
  S-adenosyl-L-methionine + H(+) = S-adenosyl 3-(methylsulfanyl)propylamine + CO2 [RHEA:15981]
  Cofactors: pyruvate
  Function: Catalyzes the decarboxylation of S-adenosylmethionine to S-adenosylmethioninamine (dcAdoMet), the propylamine donor required for the synthesis of the polyamines spermine and spermidine from the diamine putrescine.
  Evidence for the pathway: by sequence model
